Casini2022 - genome scale metabolic model (iMTD22IC) of Methanothermobacter thermautotrophicus Delta H (BioModels MODEL2211290001): Purine Biosynthesis (Guanine)
Organism: Methanothermobacter thermautotrophicus str. Delta H
8 reactions and 8 genes.

reaction | equation | compartment | EC | gene rule | PMID
IMPD: guaB: IMP dehydrogenase | H2O + 5'-IMP, ribosylhypoxanthine monophosphate, inosinate, inosine monophosphate + NAD+ ⇌ Intracellular proton, H+_c + NADH + XMP, Xanthosine 5'-phosphate | cytosol | 1.1.1.205 | ISG35_00620 | -
GUAPRT: hpt: Guanine phosphoribosyltransferase | Guanine, 2-Amino-6-hydroxypurine + 5-Phospho-alpha-D-ribose 1-diphosphate ⇌ Guanosine 5'-monophosphate + Diphosphate + Intracellular proton, H+_c | cytosol | 2.4.2.8 | ISG35_06295 | -
NTD9: SurE: 5'-nucleotidase (GMP) | Guanosine 5'-monophosphate + H2O ⇌ Guanosine + Phosphate | cytosol | 3.1.3.5 | ISG35_06845 | -
GSNK: Guanosine kinase | ATP + Guanosine → ADP + Guanosine 5'-monophosphate + Intracellular proton, H+_c | cytosol | 2.7.1.73 | ISG35_07385 | -
GK1: Guanylate kinase (GMP:ATP) | ATP + Guanosine 5'-monophosphate + Intracellular proton, H+_c → ADP + Guanosine 5'-diphosphate | cytosol | 2.7.4.8 | ISG35_05190 | -
GMPS2: guaAA: GMP synthase [glutamine-hydrolyzing] subunit A | ATP + L-Glutamine + H2O + XMP, Xanthosine 5'-phosphate → AMP + L-Glutamate + Guanosine 5'-monophosphate + 3 Intracellular proton, H+_c + Diphosphate | cytosol | 6.3.5.2 | ISG35_03310 and ISG35_03315 | -
NTP3: Nucleoside-triphosphatase (GTP) | Guanosine 5'-triphosphate + H2O → Guanosine 5'-diphosphate + Intracellular proton, H+_c + Phosphate | cytosol | 3.6.1.15 | ISG35_05065 | -
NTP4: Nucleoside-triphosphatase (dGTP) | dGTP, 2'-Deoxyguanosine 5'-triphosphate, Deoxyguanosine 5'-triphosphate, Deoxyguanosine triphosphate + H2O → dGDP, 2'-Deoxyguanosine 5'-diphosphate + Intracellular proton, H+_c + Phosphate | cytosol | 3.6.1.15 | ISG35_05065 | -

Genes: ISG35_00620, ISG35_03310, ISG35_03315, ISG35_06845, ISG35_07385, ISG35_06295, ISG35_05190, ISG35_05065